Pathway figure: Constitutive Activation of the Mitogen Activated Protein Kinase Pathway Impairs Vitamin D Signaling in Human Prostate Epithelial Cells
Paper: Constitutive Activation of the Mitogen Activated Protein Kinase Pathway Impairs Vitamin D Signaling in Human Prostate Epithelial Cells. Zhentao Zhang, et al. J Cell Physiol. ;224(2):433-442. PMC2916698, F6

Caption: Constitutive activation of Ras or MAPK signaling is seen in prostate cancer (1) and this leads to phosphorylation of RXRα (2) as well as reduced VDR protein levels (3) in prostate epithelial cells. Reduced VDR levels may account for the delayed binding of VDR to DNA seen in the ChIP assay (4). Co-immunoprecipitation assays and two-hybrid assay reveal that vitamin D-independent binding of the essential co-activator SRC-1 to RXRα is reduced (5). Although recruitment of the mediator complex is critical for vitamin D regulated gene expression, it is not clear whether MAPK activation-mediated RXRα phosphorylation influences this step. The cumulative effect of the changes outlined is a reduction in 1,25(OH)2D3-regulated gene transcription in transformed prostate epithelial cells (6).
